# ANNAT2, annexin 2 (Arabidopsis thaliana)

Lipid-related gene in the LIPID MAPS Proteome Database (LMP009850). Gene ID 836626. UniProt Q9XEE2, F4KGH1.

Synonyms: ANNEXIN; annexin 2; ANNEXIN A2; MXK3.27; MXK3_27
Similarity: Belongs to the annexin family.
Similarity: Contains 4 annexin repeats.
Similarity: Contains annexin repeats.
GO function: calcium ion binding (IEA); calcium-dependent phospholipid binding (IEA)
Domains: Annexin; Annexin repeat, conserved site; Annexin, plant; Annexin_repeat